Caption: Strategies to mitigate heat stress in vegetable crops. This diagram summarizes six key approaches to overcoming the harmful effects of heat stress in vegetable crops: harnessing natural variation through pan-genome-driven allele mining and breeding heat-tolerant varieties; employing biotechnological interventions such as CRISPR-mediated editing and synthetic promoters to accelerate genetic improvement; engineering multistress tolerance by targeting conserved ‘core response’ pathways to address combined abiotic stresses; exploiting epigenetic memory to achieve transgenerational resilience and enhance thermomemory; optimizing source-sink dynamics via CROCS to support efficient carbon allocation under stress; and applying plant growth regulators and nanotechnology as complementary strategies to improve thermotolerance. Together, these strategies provide a comprehensive roadmap for developing climate-resilient vegetable crops and addressing the challenges posed by global warming
Paper: Molecular mechanisms and breeding strategies for heat tolerance in vegetable crops under global warming. Yanlong Li, et al. Hortic Res. 2026 Feb;13(2). PMC12936445, F3
Pathway figure: Strategies to mitigate heat stress in vegetable crops
